Type: synthetic organic

Targets:
kinase insert domain receptor [KDR] (inhibitor, inhibition; pIC50 7.8; human; PMID 19832844)
MET proto-oncogene, receptor tyrosine kinase [MET] (inhibitor, inhibition; pIC50 7.8; human; PMID 19832844)

Ligand: golvatinib